Regulon: FMN regulon
Species: Shewanella sediminis HAW-EB3
Database: RegPrecise 3
Biological process: Riboflavin biosynthesis
Effector: Flavin mononucleotide
Regulator family: RF00050
Regulog: FMN - Shewanellaceae
Regulator type: RNA regulatory element
Size: 1 genes in 1 operons
Method: comparative genomics reconstruction; positions are relative to the first gene's start codon

Regulated operons:
Operon ribB
  Element: TAAATTCTCAGGGCG... at -455 (score 44.4)
  ribB (Ssed_4372): 3,4-dihydroxy-2-butanone 4-phosphate synthase
